# SMAD3 homotrimer
Organism: Homo sapiens
Complex Portal accession: CPX-12
Assembly: Homotrimer

In the absence of Smad4, R-Smad phosphorylation results in homotrimerization, however, this complex does not appear to import into the nucleus and is assumed to be transcriptionally inactive.

Properties: The R-Smad homotrimer is stabilized by the interaction between phosphoserine residues of the C-terminal tail and positively charged residues in an adjacent subunit, as well as through extensive hydrogen bonds and van der Waals contacts at the conserved trimer interface.

Gene Ontology: homomeric SMAD protein complex (GO:0071142)

Components:
- SMAD3 (SMAD family member 3, UniProt P84022), 3 copies

Evidence: physical interaction evidence used in manual assertion (ECO:0000353); wwpdb:5OD6
References: PMID 16322555, PMID 29234012, PMID 22045334